# Host cell receptor for virus entry
Organism: Homo sapiens
Source: UniProt keyword, keyword

Members (73):
- ACE2, ANPEP, AXL, BSG, CCR5, CD209, CD4, CD46, CD55, CD80, CD81, CD86, CDHR3, CDK1, CLDN1, CLDN6, CLDN9, CLEC4G, CLEC4M, CLEC5A, CR1, CR2, CXADR, CXCR4, DAG1, EFNB2, EFNB3, EGFR, EPHA2, F11R, GYPA, HAVCR1, HSPA1A, HSPA1B, HTR2A, ICAM1, IDE, ITGA2, ITGA5, ITGAV, ITGB1, ITGB3, ITGB5, ITGB6, ITGB7, LAMP1, LDLR, MOG, MRC1, MYH10
- MYH9, NCAM1, NECTIN1, NECTIN2, NECTIN4, NPC1, PLSCR1, PVR, RPSA, SCARB1, SCARB2, SELPLG, SLAMF1, SLC10A1, SLC1A5, SLC20A2, SLC3A2, SLC52A1, SLC52A2, TFRC, TNFRSF14, TNFRSF4, TYRO3